A mathematical model


Species
- CHST11: symbol species_0; initial 0; Ensembl ENSG00000171310
- NAT8L: symbol species_1; initial 0; Ensembl ENSG00000185818
- FMO4: symbol species_2; initial 0; Ensembl ENSG00000076258
- GPX2: symbol species_3; initial 0; Ensembl ENSG00000176153
- CYP46A1: symbol species_4; initial 0; Ensembl ENSG00000036530
- CHST7: symbol species_5; initial 0; Ensembl ENSG00000147119
- CHST6: symbol species_6; initial 0; Ensembl ENSG00000183196
- GSTM5: symbol species_7; initial 0; Ensembl ENSG00000134201
- CYP2C8: symbol species_8; initial 0; Ensembl ENSG00000138115
- GAL3ST1: symbol species_9; initial 0; Ensembl ENSG00000128242
- GSTA4: symbol species_10; initial 0; Ensembl ENSG00000170899
- UGT2B17: symbol species_11; initial 0; Ensembl ENSG00000197888
- bb15d: symbol species_12; initial 0
- CYP4F2: symbol species_13; initial 0; Ensembl ENSG00000186115
- CHST14: symbol species_14; initial 0; GeneID 113189
- a2419: symbol species_15; initial 0
- Amino acid acyltransferase: symbol species_16; initial 0
- CYP19A1: symbol species_17; initial 0; Ensembl ENSG00000137869
- GLYATL1: symbol species_18; initial 0; Ensembl ENSG00000166840
- CYP4V2: symbol species_19; initial 0; Ensembl ENSG00000145476
- AKR1C3: symbol species_20; initial 0; Ensembl ENSG00000196139
- CYP1B1: symbol species_21; initial 0; Ensembl ENSG00000138061
- SULT1C4: symbol species_22; initial 0; GeneID 27233
- UGT2B28: symbol species_23; initial 0; Ensembl ENSG00000135226
- CYP39A1: symbol species_24; initial 0; Ensembl ENSG00000146233
- SULT4A1: symbol species_25; initial 0; Ensembl ENSG00000130540
- UGT2B7: symbol species_26; initial 0; Ensembl ENSG00000171234
- CYP11B2: symbol species_27; initial 0; Ensembl ENSG00000179142
- CHST13: symbol species_28; initial 0; Ensembl ENSG00000180767
- CYP2R1: symbol species_29; initial 0; Ensembl ENSG00000186104
- NDST1: symbol species_30; initial 0; Ensembl ENSG00000070614
- HS6ST3: symbol species_31; initial 0; Ensembl ENSG00000185352
- NAT13: symbol species_32; initial 0; Ensembl ENSG00000121579
- CYP2A6: symbol species_33; initial 0; Ensembl ENSG00000255974
- CYP4X1: symbol species_34; initial 0; Ensembl ENSG00000186377
- SULT1A4: symbol species_35; initial 0; Ensembl ENSG00000213648
- SULT6B1: symbol species_36; initial 0; Ensembl ENSG00000138068
- GSTM3: symbol species_37; initial 0; Ensembl ENSG00000134202
- AKR1C4: symbol species_38; initial 0; Ensembl ENSG00000198610
- NAT8: symbol species_39; initial 0; Ensembl ENSG00000144035
- GSTA3: symbol species_40; initial 0; Ensembl ENSG00000174156
- NAT9: symbol species_41; initial 0; Ensembl ENSG00000109065
- GSTA2: symbol species_42; initial 0; Ensembl ENSG00000244067
- FMO1: symbol species_43; initial 0; Ensembl ENSG00000010932
- GPX1: symbol species_44; initial 0; Ensembl ENSG00000197582
- SULT1C1: symbol species_45; initial 0; Ensembl ENSG00000198203
- UGT2A2: symbol species_46; initial 0; GeneID 574537
- CYP51A1: symbol species_47; initial 0; Ensembl ENSG00000001630
- GSTT1: symbol species_48; initial 0; Ensembl ENSG00000277656
- FMO3: symbol species_49; initial 0; Ensembl ENSG00000007933
- CYP24A1: symbol species_50; initial 0; Ensembl ENSG00000019186
- GLYAT: symbol species_51; initial 0; Ensembl ENSG00000149124
- KCNAB1: symbol species_52; initial 0; Ensembl ENSG00000169282
- NAT2: symbol species_53; initial 0; Ensembl ENSG00000156006
- GSTO2: symbol species_54; initial 0; Ensembl ENSG00000065621
- CYP3A7: symbol species_55; initial 0; Ensembl ENSG00000160870
- CYP21A2: symbol species_56; initial 0; GeneID 1589
- b9d98: symbol species_57; initial 0
- NAT5: symbol species_58; initial 0; Ensembl ENSG00000173418
- HNMT: symbol species_59; initial 0; Ensembl ENSG00000150540
- CYP2A7: symbol species_60; initial 0; Ensembl ENSG00000198077
- GAL3ST3: symbol species_61; initial 0; Ensembl ENSG00000175229
- GLYATL2: symbol species_62; initial 0; Ensembl ENSG00000156689
- CYP26A1: symbol species_63; initial 0; Ensembl ENSG00000095596
- GAL3ST2: symbol species_64; initial 0; Ensembl ENSG00000154252
- N-acetyltransferase: symbol species_65; initial 0
- SULT1C2: symbol species_66; initial 0; Ensembl ENSG00000198075
- CHST9: symbol species_67; initial 0; GeneID 83539
- NDST4: symbol species_68; initial 0; Ensembl ENSG00000138653
- NDST3: symbol species_69; initial 0; Ensembl ENSG00000164100
- c66be: symbol species_70; initial 0
- CYP2W1: symbol species_71; initial 0; Ensembl ENSG00000073067
- NAT12: symbol species_72; initial 0; Ensembl ENSG00000139977
- f4986: symbol species_73; initial 0
- UGT1A3: symbol species_74; initial 0; GeneID 54659
- AKR1A1: symbol species_75; initial 0; Ensembl ENSG00000117448
- CYP7B1: symbol species_76; initial 0; Ensembl ENSG00000172817
- CHST8: symbol species_77; initial 0; Ensembl ENSG00000124302
- HS3ST3A1: symbol species_78; initial 0; Ensembl ENSG00000153976
- Substrate-SG: symbol species_79; initial 0
- EPHX2: symbol species_80; initial 0; Ensembl ENSG00000120915
- e444b: symbol species_81; initial 0
- CYP27B1: symbol species_82; initial 0; Ensembl ENSG00000111012
- SULT1A2: symbol species_83; initial 0; Ensembl ENSG00000197165
- Substrate-Ac: symbol species_84; initial 0
- AKR1B1: symbol species_85; initial 0; Ensembl ENSG00000085662
- CHST2: symbol species_86; initial 0; Ensembl ENSG00000175040
- c826a: symbol species_87; initial 0
- CYP4F11: symbol species_88; initial 0; Ensembl ENSG00000171903
- UGT1A1: symbol species_89; initial 0; GeneID 54658
- Substrate-OH: symbol species_90; initial 0
- CYP4F22: symbol species_91; initial 0; Ensembl ENSG00000171954
- AKR7A2: symbol species_92; initial 0; Ensembl ENSG00000053371
- CYP4B1: symbol species_93; initial 0; Ensembl ENSG00000142973
- Substrate-NH2: symbol species_94; initial 0
- NAT14: symbol species_95; initial 0; Ensembl ENSG00000090971
- KCNAB2: symbol species_96; initial 0; Ensembl ENSG00000069424
- Substrate-Aa: symbol species_97; initial 0
- EPHX1: symbol species_98; initial 0; Ensembl ENSG00000143819
- CHST12: symbol species_99; initial 0; Ensembl ENSG00000136213
- d0731: symbol species_100; initial 0
- UGT1A8: symbol species_101; initial 0; Ensembl ENSG00000167165
- CYP11B1: symbol species_102; initial 0; Ensembl ENSG00000160882
- CYP2C18: symbol species_103; initial 0; Ensembl ENSG00000108242
- FMO2: symbol species_104; initial 0; Ensembl ENSG00000094963
- NAT1: symbol species_105; initial 0; Ensembl ENSG00000171428
- BAAT: symbol species_106; initial 0; Ensembl ENSG00000136881
- CYP2F1: symbol species_107; initial 0; Ensembl ENSG00000197446
- NAT6: symbol species_108; initial 0; Ensembl ENSG00000243477
- GPX5: symbol species_109; initial 0; Ensembl ENSG00000224586
- CYP4F3: symbol species_110; initial 0; Ensembl ENSG00000186529
- Glutathione transferase: symbol species_111; initial 0; pfam PF00043
- CYP2D6: symbol species_112; initial 0; Ensembl ENSG00000100197
- SULT2A1: symbol species_113; initial 0; Ensembl ENSG00000105398
- UGT2B15: symbol species_114; initial 0; Ensembl ENSG00000196620
- Methyltransferase: symbol species_115; initial 0
- CYP3A43: symbol species_116; initial 0; Ensembl ENSG00000021461
- UGT2A3: symbol species_117; initial 0; Ensembl ENSG00000135220
- CHST4: symbol species_118; initial 0; Ensembl ENSG00000140835
- CYP2E1: symbol species_119; initial 0; Ensembl ENSG00000130649
- GSTT2B: symbol species_120; initial 0; Ensembl ENSG00000133433
- CYP27C1: symbol species_121; initial 0; Ensembl ENSG00000186684
- CYP11A1: symbol species_122; initial 0; Ensembl ENSG00000140459
- GSS: symbol species_123; initial 0; Ensembl ENSG00000100983
- AKR1D1: symbol species_124; initial 0; Ensembl ENSG00000122787
- CYP4F12: symbol species_125; initial 0; Ensembl ENSG00000186204
- Substrate-SH: symbol species_126; initial 0
- CYP2C9: symbol species_127; initial 0; Ensembl ENSG00000138109
- CYP2S1: symbol species_128; initial 0; Ensembl ENSG00000167600
- Aldo-keto reductase: symbol species_129; initial 0
- GSTM1: symbol species_130; initial 0; Ensembl ENSG00000134184
- CYP4Z1: symbol species_131; initial 0; Ensembl ENSG00000186160
- CYP17A1: symbol species_132; initial 0; Ensembl ENSG00000148795
- HS3ST3B1: symbol species_133; initial 0; Ensembl ENSG00000125430
- UGT2B4: symbol species_134; initial 0; Ensembl ENSG00000156096
- f8ad5: symbol species_135; initial 0
- UGT1A10: symbol species_136; initial 0; GeneID 54575
- UGT1A5: symbol species_137; initial 0; GeneID 54579
- CYP26C1: symbol species_138; initial 0; Ensembl ENSG00000187553
- GSTK1: symbol species_139; initial 0; Ensembl ENSG00000197448
- GSTZ1: symbol species_140; initial 0; Ensembl ENSG00000100577
- CYP26B1: symbol species_141; initial 0; Ensembl ENSG00000003137
- CHST1: symbol species_142; initial 0; Ensembl ENSG00000175264
- HS6ST1: symbol species_143; initial 0; Ensembl ENSG00000136720
- MGST2: symbol species_144; initial 0; Ensembl ENSG00000085871
- GSTT2: symbol species_145; initial 0; Ensembl ENSG00000099984
- Substrate-CH3: symbol species_146; initial 0
- CYP8B1: symbol species_147; initial 0; Ensembl ENSG00000180432
- UGT1A6: symbol species_148; initial 0; GeneID 54578
- CYP2B6: symbol species_149; initial 0; Ensembl ENSG00000197408
- GPX4: symbol species_150; initial 0; Ensembl ENSG00000167468
- e36ff: symbol species_151; initial 0
- Glucuronosyltransferase: symbol species_152; initial 0
- SULT1C3: symbol species_153; initial 0; Ensembl ENSG00000196228
- SULT1A1: symbol species_154; initial 0; Ensembl ENSG00000196502
- CYP4F8: symbol species_155; initial 0; Ensembl ENSG00000186526
- HS6ST2: symbol species_156; initial 0; Ensembl ENSG00000171004
- NNMT: symbol species_157; initial 0; Ensembl ENSG00000166741
- CYP3A4: symbol species_158; initial 0; Ensembl ENSG00000160868
- GPX3: symbol species_159; initial 0; Ensembl ENSG00000211445
- UGT1A7: symbol species_160; initial 0; GeneID 54577
- SULT1B1: symbol species_161; initial 0; Ensembl ENSG00000173597
- Flavin monooxygenase: symbol species_162; initial 0
- GSR: symbol species_163; initial 0; Ensembl ENSG00000104687
- CYP2J2: symbol species_164; initial 0; Ensembl ENSG00000134716
- CYP1A2: symbol species_165; initial 0; Ensembl ENSG00000140505
- FMO5: symbol species_166; initial 0; Ensembl ENSG00000131781
- UGT1A4: symbol species_167; initial 0; GeneID 54657
- UGT2B11: symbol species_168; initial 0; Ensembl ENSG00000213759
- KCNAB3: symbol species_169; initial 0; Ensembl ENSG00000170049
- CHST5: symbol species_170; initial 0; Ensembl ENSG00000135702
- GSTA1: symbol species_171; initial 0; Ensembl ENSG00000243955
- AKR1C2: symbol species_172; initial 0; Ensembl ENSG00000151632
- HS3ST2: symbol species_173; initial 0; Ensembl ENSG00000122254
- GSTA5: symbol species_174; initial 0; Ensembl ENSG00000182793
- SULT1A3: symbol species_175; initial 0; Ensembl ENSG00000213599
- CYP1A1: symbol species_176; initial 0; Ensembl ENSG00000140465
- TPMT: symbol species_177; initial 0; Ensembl ENSG00000137364
- CYP20A1: symbol species_178; initial 0; Ensembl ENSG00000119004
- HS2ST1: symbol species_179; initial 0; Ensembl ENSG00000153936
- INMT: symbol species_180; initial 0; Ensembl ENSG00000241644
- Substrate-Gl: symbol species_181; initial 0
- NAT11: symbol species_182; initial 0; Ensembl ENSG00000110583
- Substrate-O-R: symbol species_183; initial 0
- CHST10: symbol species_184; initial 0; Ensembl ENSG00000115526
- NAT10: symbol species_185; initial 0; Ensembl ENSG00000135372
- GSTM4: symbol species_186; initial 0; Ensembl ENSG00000168765
- fb077: symbol species_187; initial 0
- CYP2C19: symbol species_188; initial 0; Ensembl ENSG00000165841
- CYP3A5: symbol species_189; initial 0; Ensembl ENSG00000106258
- HS3ST5: symbol species_190; initial 0; Ensembl ENSG00000249853
- UGT2A1: symbol species_191; initial 0; Ensembl ENSG00000173610
- CYP27A1: symbol species_192; initial 0; Ensembl ENSG00000135929
- HS3ST6: symbol species_193; initial 0; Ensembl ENSG00000162040
- GSTP1: symbol species_194; initial 0; Ensembl ENSG00000084207
- GAL3ST4: symbol species_195; initial 0; Ensembl ENSG00000197093
- GSTM2: symbol species_196; initial 0; Ensembl ENSG00000213366
- CYP7A1: symbol species_197; initial 0; Ensembl ENSG00000167910
- CYP2A13: symbol species_198; initial 0; Ensembl ENSG00000197838
- AKR7A3: symbol species_199; initial 0; Ensembl ENSG00000162482
- GSTCD: symbol species_200; initial 0; Ensembl ENSG00000138780
- SULT2B1: symbol species_201; initial 0; Ensembl ENSG00000088002
- MGST3: symbol species_202; initial 0; Ensembl ENSG00000143198
- fa9a6: symbol species_203; initial 0
- Sulfotransferase: symbol species_204; initial 0
- UGT1A9: symbol species_205; initial 0; GeneID 54600
- AKR1C1: symbol species_206; initial 0; Ensembl ENSG00000187134
- AKR1B10: symbol species_207; initial 0; Ensembl ENSG00000198074
- SULT1E1: symbol species_208; initial 0; Ensembl ENSG00000109193
- HS3ST4: symbol species_209; initial 0; Ensembl ENSG00000182601
- CHST3: symbol species_210; initial 0; Ensembl ENSG00000122863
- CYP2U1: symbol species_211; initial 0; Ensembl ENSG00000155016
- Substrate-SO3H: symbol species_212; initial 0
- HS3ST1: symbol species_213; initial 0; Ensembl ENSG00000002587
- eef3b: symbol species_214; initial 0
- MGST1: symbol species_215; initial 0; Ensembl ENSG00000008394
- Substrate=O: symbol species_216; initial 0
- NDST2: symbol species_217; initial 0; Ensembl ENSG00000166507
- GSTO1: symbol species_218; initial 0; Ensembl ENSG00000148834
- Xenobiotic substrate: symbol species_219; initial 0
- COMT: symbol species_220; initial 0; Ensembl ENSG00000093010
- CYP450: symbol species_221; initial 0; pfam PF00067. Protein family

Reactions
1. c705f (biochemical reaction): eef3b + Glucuronosyltransferase => Substrate-Gl
2. cb2ee (biochemical reaction): eef3b + Methyltransferase => Substrate-CH3
3. df9c1 (biochemical reaction): Xenobiotic substrate + CYP450 => eef3b
4. e42a9 (biochemical reaction): eef3b + Sulfotransferase => Substrate-SO3H
5. df43b (biochemical reaction): Substrate=O + Glutathione transferase => Substrate-SG
6. e6f1c (biochemical reaction): eef3b + N-acetyltransferase => Substrate-Ac
7. e31be (biochemical reaction): Substrate-O-R + Aldo-keto reductase => Substrate=O
8. d636b (biochemical reaction): eef3b + Amino acid acyltransferase => Substrate-Aa
9. d751a (biochemical reaction): Xenobiotic substrate + CYP450 + Flavin monooxygenase => Substrate-O-R

This is Metapathway biotransformation Phase I and II (SBML model, repository wikipathways/sr24-curation).

Publication: PMID 10781873

Biotransformation is the chemical modification (or modifications) made by an organism on a chemical compound. If this modification ends in mineral compounds like CO2, NH4+, or H2O, the biotransformation is called mineralisation.
Biotransformation means chemical alteration of chemicals such as nutrients, amino acids, toxins, and drugs in the body. It is also needed to render non-polar compounds polar so that they are not reabsorbed in renal tubules and are excreted. Biotransformation of xenobiotics can dominate toxicokinetics and the metabolites may reach higher concentrations in organisms than their parent compounds. [https://en.wikipedia.org/wiki/Biotransformation]
Proteins on this pathway have targeted assays available via the [https://assays.cancer.gov/available_assays?wp_id=WP702 CPTAC Assay Portal] Metabolic Process